7,8-dihydroneopterin triphosphate biosynthesis in Geobacter metallireducens (strain ATCC 53774 / DSM 7210 / GS-15)

Class: Cofactor biosynthesis

Sub-pathway: 7,8-dihydroneopterin triphosphate from GTP
Step 1 of 1: GTP cyclohydrolase FolE2, gene folE2 (Gmet_3074), UniProt Q39R36, EC 3.5.4.16
  GTP + H2O = 7,8-dihydroneopterin 3'-triphosphate + formate + H(+) [RHEA:17473]
  Evidence for the pathway: by sequence model
